Pathway figure: Bν Integrin Inhibits Chronic and High Level Activation of JNK to Repress Senescence Phenotypes in Drosophila Adult Midgut
Paper: βν Integrin Inhibits Chronic and High Level Activation of JNK to Repress Senescence Phenotypes in Drosophila Adult Midgut. Takashi Okumura, et al. PLoS One. 2014;9(2):e89387. PMC3930726, Figure 8
Possible Homo sapiens genes, matched automatically to the figure's text: STAT4, STAT5A, MAPK10, STAT5B, STAT6, TYK2, JAK1, STAT1, STAT2, JAK2, JAK3, STAT3, MAPK9, MAPK8, NFS1

Caption: (A) A schematic diagram of the βint-ν signalling pathway for regulating ISC proliferation and differentiation. βint-ν inhibits up-regulation of JNK signalling in young flies cultured under normal condition. The up-regulation of JNK signalling induced upd transcription as well as F-actin accumulation. Upds in turn promoted ISC proliferation (duplication) and differentiation. In addition, accumulation of F-actin related to activation of JNK signalling. (B) A possible model for progression of homeostasis disruption of the adult midgut epithelium in βint-ν mutants. 1) Locally and weakly stressed/damaged cells are produced. 2) JNK signalling is activated. 3) Upds and F-actin are up-regulated, which promotes ISC proliferation (duplication) and differentiation as shown in D. 4) Retention of JNK–active cells and F-actin-mediated multilayering results in a further increase in Upds. 5) Expansion of epithelium with a high turnover rate from the local defective region (step 4) together with additional local stress/damage (step 1) cause an entire and chronic high level activation of the JNK-Upds pathway for additional defects such as midgut shortening.
